perfluorooctane sulfonic acid (part 24 of 39)
Mus musculus, Comparative Toxicogenomics Database, MeSH C076994

- [perfluorooctane sulfonic acid co-treated with Inulin] results in decreased expression of PCOLCE mRNA (PMID 36331819)
- [perfluorooctane sulfonic acid co-treated with Pectins] results in decreased expression of PCP4L1 mRNA (PMID 36331819)
- [perfluorooctane sulfonic acid co-treated with Inulin] results in increased expression of PCSK6 mRNA (PMID 36331819)
- [perfluorooctane sulfonic acid co-treated with Cellulose] results in increased expression of PCTP mRNA (PMID 36331819)
- [perfluorooctane sulfonic acid co-treated with Inulin] results in increased expression of PCTP mRNA (PMID 36331819)
- [perfluorooctane sulfonic acid co-treated with Cellulose] results in decreased expression of PCX mRNA (PMID 36331819)
- [perfluorooctane sulfonic acid co-treated with Inulin] results in decreased expression of PCX mRNA (PMID 36331819)
- [perfluorooctane sulfonic acid co-treated with Pectins] results in decreased expression of PCX mRNA (PMID 36331819)
- [perfluorooctane sulfonic acid co-treated with Cellulose] results in decreased expression of PCYT2 mRNA (PMID 36331819)
- [perfluorooctane sulfonic acid co-treated with Inulin] results in decreased expression of PDCD10 mRNA (PMID 36331819)
- [perfluorooctane sulfonic acid co-treated with Cellulose] results in increased expression of PDCD2L mRNA (PMID 36331819)
- [perfluorooctane sulfonic acid co-treated with Cellulose] results in decreased expression of PDCL mRNA (PMID 36331819)
- [perfluorooctane sulfonic acid co-treated with Cellulose] results in increased expression of PDCL3 mRNA (PMID 36331819)
- [perfluorooctane sulfonic acid co-treated with Inulin] results in increased expression of PDE3B mRNA (PMID 36331819)
- [perfluorooctane sulfonic acid co-treated with Pectins] results in increased expression of PDE3B mRNA (PMID 36331819)
- [perfluorooctane sulfonic acid co-treated with Cellulose] results in decreased expression of PDE4B mRNA (PMID 36331819)
- [perfluorooctane sulfonic acid co-treated with Cellulose] results in increased expression of PDE4C mRNA (PMID 36331819)
- [perfluorooctane sulfonic acid co-treated with Inulin] results in increased expression of PDE4C mRNA (PMID 36331819)
- [perfluorooctane sulfonic acid co-treated with Cellulose] results in decreased expression of PDE4DIP mRNA (PMID 36331819)
- [perfluorooctane sulfonic acid co-treated with Inulin] results in decreased expression of PDE4DIP mRNA (PMID 36331819)
- [perfluorooctane sulfonic acid co-treated with Pectins] results in decreased expression of PDE4DIP mRNA (PMID 36331819)
- [perfluorooctane sulfonic acid co-treated with Cellulose] results in decreased expression of PDE7B mRNA (PMID 36331819)
- [perfluorooctane sulfonic acid co-treated with Pectins] results in decreased expression of PDE9A mRNA (PMID 36331819)
- [perfluorooctane sulfonic acid co-treated with Cellulose] results in increased expression of PDGFA mRNA (PMID 36331819)
- [perfluorooctane sulfonic acid co-treated with Pectins] results in increased expression of PDGFA mRNA (PMID 36331819)
- [perfluorooctane sulfonic acid co-treated with Inulin] results in decreased expression of PDGFD mRNA (PMID 36331819)
- [perfluorooctane sulfonic acid co-treated with Inulin] results in decreased expression of PDGFRA mRNA (PMID 36331819)
- [perfluorooctane sulfonic acid co-treated with Cellulose] results in increased expression of PDGFRB mRNA (PMID 36331819)
- [perfluorooctane sulfonic acid co-treated with Inulin] results in decreased expression of PDGFRB mRNA (PMID 36331819)
- [perfluorooctane sulfonic acid co-treated with Pectins] results in decreased expression of PDHB mRNA (PMID 36331819)
- [perfluorooctane sulfonic acid co-treated with Cellulose] results in decreased expression of PDIA6 mRNA (PMID 36331819)
- [perfluorooctane sulfonic acid co-treated with Pectins] results in decreased expression of PDIA6 mRNA (PMID 36331819)
- [perfluorooctane sulfonic acid co-treated with Cellulose] results in decreased expression of PDILT mRNA (PMID 36331819)
- [perfluorooctane sulfonic acid co-treated with Pectins] results in decreased expression of PDILT mRNA (PMID 36331819)
- [perfluorooctane sulfonic acid co-treated with Inulin] results in increased expression of PDK1 mRNA (PMID 36331819)
- [perfluorooctane sulfonic acid co-treated with Pectins] results in increased expression of PDK1 mRNA (PMID 36331819)
- [perfluorooctane sulfonic acid co-treated with Cellulose] results in increased expression of PDK2 mRNA (PMID 36331819)
- [perfluorooctane sulfonic acid co-treated with Pectins] results in increased expression of PDK2 mRNA (PMID 36331819)
- [perfluorooctane sulfonic acid co-treated with Cellulose] results in increased expression of PDLIM1 mRNA (PMID 36331819)
- [perfluorooctane sulfonic acid co-treated with Cellulose] results in increased expression of PDLIM7 mRNA (PMID 36331819)
- [perfluorooctane sulfonic acid co-treated with Cellulose] results in decreased expression of PDP2 mRNA (PMID 36331819)
- [perfluorooctane sulfonic acid co-treated with Cellulose] results in decreased expression of PDPK1 mRNA (PMID 36331819)
- [perfluorooctane sulfonic acid co-treated with Cellulose] results in increased expression of PDRG1 mRNA (PMID 36331819)
- [perfluorooctane sulfonic acid co-treated with Inulin] results in increased expression of PDRG1 mRNA (PMID 36331819)
- [perfluorooctane sulfonic acid co-treated with Pectins] results in increased expression of PDRG1 mRNA (PMID 36331819)
- [perfluorooctane sulfonic acid co-treated with Cellulose] results in decreased expression of PDS5A mRNA (PMID 36331819)
- [perfluorooctane sulfonic acid co-treated with Cellulose] results in decreased expression of PDS5B mRNA (PMID 36331819)
- [perfluorooctane sulfonic acid co-treated with Inulin] results in increased expression of PDXK mRNA (PMID 36331819)
- [perfluorooctane sulfonic acid co-treated with Cellulose] results in increased expression of PDZK1IP1 mRNA (PMID 36331819)
- [perfluorooctane sulfonic acid co-treated with Cellulose] results in increased expression of PDZRN3 mRNA (PMID 36331819)
- [perfluorooctane sulfonic acid co-treated with Inulin] results in increased expression of PDZRN3 mRNA (PMID 36331819)
- [perfluorooctane sulfonic acid co-treated with Cellulose] results in increased expression of PEBP1 mRNA (PMID 36331819)
- [perfluorooctane sulfonic acid co-treated with Inulin] results in increased expression of PEBP1 mRNA (PMID 36331819)
- [perfluorooctane sulfonic acid co-treated with Pectins] results in increased expression of PEBP1 mRNA (PMID 36331819)
- [perfluorooctane sulfonic acid co-treated with Cellulose] results in increased expression of PEF1 mRNA (PMID 36331819)
- [perfluorooctane sulfonic acid co-treated with Inulin] results in increased expression of PEF1 mRNA (PMID 36331819)
- [perfluorooctane sulfonic acid co-treated with Pectins] results in increased expression of PEF1 mRNA (PMID 36331819)
- [perfluorooctane sulfonic acid co-treated with Cellulose] results in increased expression of PEG3 mRNA (PMID 36331819)
- [perfluorooctane sulfonic acid co-treated with Inulin] results in increased expression of PEG3 mRNA (PMID 36331819)
- [perfluorooctane sulfonic acid co-treated with Pectins] results in increased expression of PEG3 mRNA (PMID 36331819)
- [perfluorooctane sulfonic acid co-treated with Cellulose] results in decreased expression of PELI2 mRNA (PMID 36331819)
- [perfluorooctane sulfonic acid co-treated with Cellulose] results in increased expression of PELP1 mRNA (PMID 36331819)
- [perfluorooctane sulfonic acid co-treated with Pectins] results in decreased expression of PEMT mRNA (PMID 36331819)
- [perfluorooctane sulfonic acid co-treated with Cellulose] results in increased expression of PEPD mRNA (PMID 36331819)
- [perfluorooctane sulfonic acid co-treated with Inulin] results in increased expression of PEPD mRNA (PMID 36331819)
- [perfluorooctane sulfonic acid co-treated with Pectins] results in increased expression of PEPD mRNA (PMID 36331819)
- [perfluorooctane sulfonic acid co-treated with Pectins] results in increased expression of PER2 mRNA (PMID 36331819)
- [perfluorooctane sulfonic acid co-treated with Cellulose] results in increased expression of PER3 mRNA (PMID 36331819)
- [perfluorooctane sulfonic acid co-treated with Cellulose] results in decreased expression of PEX1 mRNA (PMID 36331819)
- [perfluorooctane sulfonic acid co-treated with Cellulose] results in increased expression of PEX10 mRNA (PMID 36331819)
- [perfluorooctane sulfonic acid co-treated with Cellulose] results in increased expression of PEX11A mRNA (PMID 36331819)
- [perfluorooctane sulfonic acid co-treated with Inulin] results in increased expression of PEX11A mRNA (PMID 36331819)
- PPARA protein promotes the reaction [perfluorooctane sulfonic acid results in increased expression of PEX11A mRNA] (PMID 20936131)
- PPARA protein promotes the reaction [perfluorooctane sulfonic acid results in increased expression of PEX16 mRNA] (PMID 20936131)
- PPARA protein promotes the reaction [perfluorooctane sulfonic acid results in increased expression of PEX19 mRNA] (PMID 20936131)
- [perfluorooctane sulfonic acid co-treated with Cellulose] results in decreased expression of PEX2 mRNA (PMID 36331819)
- [perfluorooctane sulfonic acid co-treated with Inulin] results in decreased expression of PEX2 mRNA (PMID 36331819)
- [perfluorooctane sulfonic acid co-treated with Inulin] results in increased expression of PEX3 mRNA (PMID 36331819)
- [perfluorooctane sulfonic acid co-treated with Cellulose] results in decreased expression of PEX5 mRNA (PMID 36331819)
- [perfluorooctane sulfonic acid co-treated with Cellulose] results in decreased expression of PEX6 mRNA (PMID 36331819)
- [perfluorooctane sulfonic acid co-treated with Cellulose] results in increased expression of PFDN1 mRNA (PMID 36331819)
- [perfluorooctane sulfonic acid co-treated with Cellulose] results in increased expression of PFDN2 mRNA (PMID 36331819)
- [perfluorooctane sulfonic acid co-treated with Pectins] results in increased expression of PFDN2 mRNA (PMID 36331819)
- [perfluorooctane sulfonic acid co-treated with Cellulose] results in increased expression of PFDN4 mRNA (PMID 36331819)
- [perfluorooctane sulfonic acid co-treated with Cellulose] results in decreased expression of PFKFB1 mRNA (PMID 36331819)
- [perfluorooctane sulfonic acid co-treated with Cellulose] results in decreased expression of PFKFB2 mRNA (PMID 36331819)
- [perfluorooctane sulfonic acid co-treated with Pectins] results in decreased expression of PFKL mRNA (PMID 36331819)
- [perfluorooctane sulfonic acid co-treated with Inulin] results in increased expression of PFKM mRNA (PMID 36331819)
- [perfluorooctane sulfonic acid co-treated with Inulin] results in decreased expression of PFKP mRNA (PMID 36331819)
- [perfluorooctane sulfonic acid co-treated with Cellulose] results in increased expression of PFN2 mRNA (PMID 36331819)
- [perfluorooctane sulfonic acid co-treated with Pectins] results in increased expression of PFN2 mRNA (PMID 36331819)
- [perfluorooctane sulfonic acid co-treated with Cellulose] results in increased expression of PGAM1 mRNA (PMID 36331819)
- [perfluorooctane sulfonic acid co-treated with Cellulose] results in decreased expression of PGAP1 mRNA (PMID 36331819)
- [perfluorooctane sulfonic acid co-treated with Cellulose] results in increased expression of PGAP2 mRNA (PMID 36331819)
- [perfluorooctane sulfonic acid co-treated with Inulin] results in increased expression of PGAP2 mRNA (PMID 36331819)
- [perfluorooctane sulfonic acid co-treated with Pectins] results in increased expression of PGAP2 mRNA (PMID 36331819)
- [perfluorooctane sulfonic acid co-treated with Inulin] results in increased expression of PGBD1 mRNA (PMID 36331819)
- [perfluorooctane sulfonic acid co-treated with Cellulose] results in increased expression of PGD mRNA (PMID 36331819)
- [perfluorooctane sulfonic acid co-treated with Pectins] results in increased expression of PGD mRNA (PMID 36331819)
- [perfluorooctane sulfonic acid co-treated with Cellulose] results in decreased expression of PGGHG mRNA (PMID 36331819)
- [perfluorooctane sulfonic acid co-treated with Pectins] results in decreased expression of PGGHG mRNA (PMID 36331819)
- [perfluorooctane sulfonic acid co-treated with Cellulose] results in increased expression of PGLS mRNA (PMID 36331819)
- [perfluorooctane sulfonic acid co-treated with Inulin] results in increased expression of PGLS mRNA (PMID 36331819)
- [perfluorooctane sulfonic acid co-treated with Pectins] results in increased expression of PGLS mRNA (PMID 36331819)
- [perfluorooctane sulfonic acid co-treated with Cellulose] results in decreased expression of PGLYRP2 mRNA (PMID 36331819)
- [perfluorooctane sulfonic acid co-treated with Inulin] results in decreased expression of PGLYRP2 mRNA (PMID 36331819)
- [perfluorooctane sulfonic acid co-treated with Pectins] results in decreased expression of PGLYRP2 mRNA (PMID 36331819)
- [perfluorooctane sulfonic acid co-treated with Cellulose] results in increased expression of PGM1 mRNA (PMID 36331819)
- [perfluorooctane sulfonic acid co-treated with Inulin] results in decreased expression of PGM1 mRNA (PMID 36331819)
- [perfluorooctane sulfonic acid co-treated with Pectins] results in decreased expression of PGM2L1 mRNA (PMID 36331819)
- [perfluorooctane sulfonic acid co-treated with Cellulose] results in decreased expression of PGM3 mRNA (PMID 36331819)
- [perfluorooctane sulfonic acid co-treated with Inulin] results in decreased expression of PGM3 mRNA (PMID 36331819)
- [perfluorooctane sulfonic acid co-treated with Inulin] results in increased expression of PGP mRNA (PMID 36331819)
- [perfluorooctane sulfonic acid co-treated with Cellulose] results in increased expression of PGPEP1 mRNA (PMID 36331819)
- [perfluorooctane sulfonic acid co-treated with Pectins] results in increased expression of PGPEP1 mRNA (PMID 36331819)
- [perfluorooctane sulfonic acid co-treated with Cellulose] results in increased expression of PGRMC1 mRNA (PMID 36331819)
- [perfluorooctane sulfonic acid co-treated with Inulin] results in increased expression of PGRMC1 mRNA (PMID 36331819)
- [perfluorooctane sulfonic acid co-treated with Pectins] results in increased expression of PGRMC1 mRNA (PMID 36331819)
- [perfluorooctane sulfonic acid co-treated with Pectins] results in decreased expression of PHACTR4 mRNA (PMID 36331819)
- [perfluorooctane sulfonic acid co-treated with Inulin] results in decreased expression of PHAF1 mRNA (PMID 36331819)
- [perfluorooctane sulfonic acid co-treated with Cellulose] results in increased expression of PHAX mRNA (PMID 36331819)
- [perfluorooctane sulfonic acid co-treated with Cellulose] results in increased expression of PHB1 mRNA (PMID 36331819)
- [perfluorooctane sulfonic acid co-treated with Inulin] results in increased expression of PHB1 mRNA (PMID 36331819)
- [perfluorooctane sulfonic acid co-treated with Pectins] results in increased expression of PHB1 mRNA (PMID 36331819)
- [perfluorooctane sulfonic acid co-treated with Cellulose] results in increased expression of PHETA1 mRNA (PMID 36331819)
- [perfluorooctane sulfonic acid co-treated with Inulin] results in increased expression of PHETA1 mRNA (PMID 36331819)
- [perfluorooctane sulfonic acid co-treated with Pectins] results in increased expression of PHETA1 mRNA (PMID 36331819)
- [perfluorooctane sulfonic acid co-treated with Cellulose] results in increased expression of PHF1 mRNA (PMID 36331819)
- [perfluorooctane sulfonic acid co-treated with Cellulose] results in decreased expression of PHF12 mRNA (PMID 36331819)
- [perfluorooctane sulfonic acid co-treated with Cellulose] results in decreased expression of PHF13 mRNA (PMID 36331819)
- [perfluorooctane sulfonic acid co-treated with Inulin] results in decreased expression of PHF13 mRNA (PMID 36331819)
- [perfluorooctane sulfonic acid co-treated with Cellulose] results in decreased expression of PHF19 mRNA (PMID 36331819)
- [perfluorooctane sulfonic acid co-treated with Pectins] results in decreased expression of PHF2 mRNA (PMID 36331819)
- [perfluorooctane sulfonic acid co-treated with Cellulose] results in decreased expression of PHF20L1 mRNA (PMID 36331819)
- [perfluorooctane sulfonic acid co-treated with Cellulose] results in decreased expression of PHF8 mRNA (PMID 36331819)
- [perfluorooctane sulfonic acid co-treated with Pectins] results in decreased expression of PHF8 mRNA (PMID 36331819)
- [perfluorooctane sulfonic acid co-treated with Pectins] results in decreased expression of PHKA1 mRNA (PMID 36331819)
- [perfluorooctane sulfonic acid co-treated with Cellulose] results in increased expression of PHKB mRNA (PMID 36331819)
- [perfluorooctane sulfonic acid co-treated with Inulin] results in increased expression of PHKB mRNA (PMID 36331819)
- [perfluorooctane sulfonic acid co-treated with Pectins] results in increased expression of PHKB mRNA (PMID 36331819)
- [perfluorooctane sulfonic acid co-treated with Inulin] results in increased expression of PHKG1 mRNA (PMID 36331819)
- [perfluorooctane sulfonic acid co-treated with Cellulose] results in decreased expression of PHKG2 mRNA (PMID 36331819)
- [perfluorooctane sulfonic acid co-treated with Cellulose] results in decreased expression of PHLDA1 mRNA (PMID 36331819)
- [perfluorooctane sulfonic acid co-treated with Pectins] results in increased expression of PHLDA1 mRNA (PMID 36331819)
- [perfluorooctane sulfonic acid co-treated with Cellulose] results in increased expression of PHLDA2 mRNA (PMID 36331819)
- [perfluorooctane sulfonic acid co-treated with Inulin] results in increased expression of PHLDA2 mRNA (PMID 36331819)
- [perfluorooctane sulfonic acid co-treated with Pectins] results in increased expression of PHLDA2 mRNA (PMID 36331819)
- [perfluorooctane sulfonic acid co-treated with Inulin] results in decreased expression of PHLDA3 mRNA (PMID 36331819)
- [perfluorooctane sulfonic acid co-treated with Cellulose] results in decreased expression of PHLPP1 mRNA (PMID 36331819)
- [perfluorooctane sulfonic acid co-treated with Cellulose] results in decreased expression of PHOSPHO2 mRNA (PMID 36331819)
- [perfluorooctane sulfonic acid co-treated with Pectins] results in decreased expression of PHRF1 mRNA (PMID 36331819)
- [perfluorooctane sulfonic acid co-treated with Inulin] results in decreased expression of PI15 mRNA (PMID 36331819)
- [perfluorooctane sulfonic acid co-treated with Inulin] results in increased expression of PI4K2B mRNA (PMID 36331819)
- [perfluorooctane sulfonic acid co-treated with Pectins] results in increased expression of PI4K2B mRNA (PMID 36331819)
- [perfluorooctane sulfonic acid co-treated with Inulin] results in decreased expression of PIAS1 mRNA (PMID 36331819)
- [perfluorooctane sulfonic acid co-treated with Cellulose] results in decreased expression of PIAS2 mRNA (PMID 36331819)
- [perfluorooctane sulfonic acid co-treated with Cellulose] results in increased expression of PIAS4 mRNA (PMID 36331819)
- [perfluorooctane sulfonic acid co-treated with Cellulose] results in increased expression of PICALM mRNA (PMID 36331819)
- [perfluorooctane sulfonic acid co-treated with Inulin] results in increased expression of PICALM mRNA (PMID 36331819)
- [perfluorooctane sulfonic acid co-treated with Pectins] results in increased expression of PICALM mRNA (PMID 36331819)
- [perfluorooctane sulfonic acid co-treated with Inulin] results in decreased expression of PIEZO2 mRNA (PMID 36331819)
- [perfluorooctane sulfonic acid co-treated with Pectins] results in decreased expression of PIEZO2 mRNA (PMID 36331819)
- [perfluorooctane sulfonic acid co-treated with Pectins] results in decreased expression of PIGG mRNA (PMID 36331819)
- [perfluorooctane sulfonic acid co-treated with Cellulose] results in increased expression of PIGK mRNA (PMID 36331819)
- [perfluorooctane sulfonic acid co-treated with Inulin] results in increased expression of PIGK mRNA (PMID 36331819)
- [perfluorooctane sulfonic acid co-treated with Pectins] results in increased expression of PIGK mRNA (PMID 36331819)
- [perfluorooctane sulfonic acid co-treated with Cellulose] results in increased expression of PIGP mRNA (PMID 36331819)
- [perfluorooctane sulfonic acid co-treated with Inulin] results in increased expression of PIGP mRNA (PMID 36331819)
- [perfluorooctane sulfonic acid co-treated with Pectins] results in increased expression of PIGP mRNA (PMID 36331819)
- [perfluorooctane sulfonic acid co-treated with Cellulose] results in decreased expression of PIGQ mRNA (PMID 36331819)
- [perfluorooctane sulfonic acid co-treated with Cellulose] results in decreased expression of PIGR mRNA (PMID 36331819)
- [perfluorooctane sulfonic acid co-treated with Inulin] results in decreased expression of PIGR mRNA (PMID 36331819)
- [perfluorooctane sulfonic acid co-treated with Pectins] results in decreased expression of PIGR mRNA (PMID 36331819)
- [perfluorooctane sulfonic acid co-treated with Cellulose] results in decreased expression of PIGT mRNA (PMID 36331819)
- [perfluorooctane sulfonic acid co-treated with Cellulose] results in decreased expression of PIGX mRNA (PMID 36331819)
- [perfluorooctane sulfonic acid co-treated with Cellulose] results in decreased expression of PIK3C2A mRNA (PMID 36331819)
- [perfluorooctane sulfonic acid co-treated with Inulin] results in decreased expression of PIK3C2A mRNA (PMID 36331819)
- [perfluorooctane sulfonic acid co-treated with Cellulose] results in decreased expression of PIK3C3 mRNA (PMID 36331819)
- [perfluorooctane sulfonic acid co-treated with Cellulose] results in decreased expression of PIK3R1 mRNA (PMID 36331819)
- [perfluorooctane sulfonic acid co-treated with Inulin] results in decreased expression of PIK3R1 mRNA (PMID 36331819)
- [perfluorooctane sulfonic acid co-treated with Pectins] results in decreased expression of PIK3R1 mRNA (PMID 36331819)
- [perfluorooctane sulfonic acid co-treated with Cellulose] results in increased expression of PIK3R6 mRNA (PMID 36331819)
- [perfluorooctane sulfonic acid co-treated with Cellulose] results in decreased expression of PIM1 mRNA (PMID 36331819)
- [perfluorooctane sulfonic acid co-treated with Pectins] results in decreased expression of PIM1 mRNA (PMID 36331819)
- [perfluorooctane sulfonic acid co-treated with Cellulose] results in decreased expression of PIM3 mRNA (PMID 36331819)
- [perfluorooctane sulfonic acid co-treated with Cellulose] results in increased expression of PIP4P2 mRNA (PMID 36331819)
- [perfluorooctane sulfonic acid co-treated with Pectins] results in increased expression of PIP4P2 mRNA (PMID 36331819)
- [perfluorooctane sulfonic acid co-treated with Inulin] results in decreased expression of PIP5K1A mRNA (PMID 36331819)
- [perfluorooctane sulfonic acid co-treated with Pectins] results in decreased expression of PIP5K1A mRNA (PMID 36331819)
- [perfluorooctane sulfonic acid co-treated with Cellulose] results in decreased expression of PIPOX mRNA (PMID 36331819)
- [perfluorooctane sulfonic acid co-treated with Pectins] results in decreased expression of PIPOX mRNA (PMID 36331819)
- [perfluorooctane sulfonic acid co-treated with Cellulose] results in increased expression of PIR mRNA (PMID 36331819)
- [perfluorooctane sulfonic acid co-treated with Inulin] results in increased expression of PIR mRNA (PMID 36331819)
- [perfluorooctane sulfonic acid co-treated with Cellulose] results in increased expression of PISD mRNA (PMID 36331819)
- [perfluorooctane sulfonic acid co-treated with Pectins] results in decreased expression of PITHD1 mRNA (PMID 36331819)
- [perfluorooctane sulfonic acid co-treated with Cellulose] results in decreased expression of PITPNB mRNA (PMID 36331819)
- [perfluorooctane sulfonic acid co-treated with Cellulose] results in increased expression of PITPNM1 mRNA (PMID 36331819)
- [perfluorooctane sulfonic acid co-treated with Cellulose] results in decreased expression of PITX3 mRNA (PMID 36331819)
- [perfluorooctane sulfonic acid co-treated with Cellulose] results in decreased expression of PJA1 mRNA (PMID 36331819)
- [perfluorooctane sulfonic acid co-treated with Inulin] results in decreased expression of PJA1 mRNA (PMID 36331819)
- [perfluorooctane sulfonic acid co-treated with Cellulose] results in decreased expression of PKD1 mRNA (PMID 36331819)
- [perfluorooctane sulfonic acid co-treated with Pectins] results in decreased expression of PKD2 mRNA (PMID 36331819)
- [perfluorooctane sulfonic acid co-treated with Cellulose] results in decreased expression of PKLR mRNA (PMID 36331819)
- [perfluorooctane sulfonic acid co-treated with Cellulose] results in increased expression of PKM mRNA (PMID 36331819)
- [perfluorooctane sulfonic acid co-treated with Cellulose] results in increased expression of PKMYT1 mRNA (PMID 36331819)
- [perfluorooctane sulfonic acid co-treated with Cellulose] results in decreased expression of PLA1A mRNA (PMID 36331819)
- [perfluorooctane sulfonic acid co-treated with Pectins] results in decreased expression of PLA1A mRNA (PMID 36331819)
- [perfluorooctane sulfonic acid co-treated with Cellulose] results in increased expression of PLA2G12A mRNA (PMID 36331819)
- [perfluorooctane sulfonic acid co-treated with Inulin] results in increased expression of PLA2G12A mRNA (PMID 36331819)
- [perfluorooctane sulfonic acid co-treated with Pectins] results in increased expression of PLA2G12A mRNA (PMID 36331819)
- [perfluorooctane sulfonic acid co-treated with Cellulose] results in increased expression of PLA2G2E mRNA (PMID 36331819)
- [perfluorooctane sulfonic acid co-treated with Cellulose] results in increased expression of PLA2G6 mRNA (PMID 36331819)
- [perfluorooctane sulfonic acid co-treated with Inulin] results in increased expression of PLA2G6 mRNA (PMID 36331819)
- [perfluorooctane sulfonic acid co-treated with Pectins] results in increased expression of PLA2G6 mRNA (PMID 36331819)
- [perfluorooctane sulfonic acid co-treated with Cellulose] results in increased expression of PLA2G7 mRNA (PMID 36331819)
- [perfluorooctane sulfonic acid co-treated with Cellulose] results in increased expression of PLAT mRNA (PMID 36331819)
- [perfluorooctane sulfonic acid co-treated with Pectins] results in increased expression of PLAU mRNA (PMID 36331819)
- [perfluorooctane sulfonic acid co-treated with Inulin] results in increased expression of PLBD1 mRNA (PMID 36331819)
- [perfluorooctane sulfonic acid co-treated with Cellulose] results in increased expression of PLBD2 mRNA (PMID 36331819)
- [perfluorooctane sulfonic acid co-treated with Inulin] results in decreased expression of PLCB3 mRNA (PMID 36331819)
- [perfluorooctane sulfonic acid co-treated with Cellulose] results in increased expression of PLCD1 mRNA (PMID 36331819)
- [perfluorooctane sulfonic acid co-treated with Inulin] results in decreased expression of PLCD3 mRNA (PMID 36331819)
- [perfluorooctane sulfonic acid co-treated with Inulin] results in decreased expression of PLCE1 mRNA (PMID 36331819)
- [perfluorooctane sulfonic acid co-treated with Cellulose] results in increased expression of PLCL2 mRNA (PMID 36331819)
- [perfluorooctane sulfonic acid co-treated with Inulin] results in increased expression of PLCL2 mRNA (PMID 36331819)
- [perfluorooctane sulfonic acid co-treated with Pectins] results in increased expression of PLCL2 mRNA (PMID 36331819)
- [perfluorooctane sulfonic acid co-treated with Cellulose] results in decreased expression of PLCXD2 mRNA (PMID 36331819)
- [perfluorooctane sulfonic acid co-treated with Pectins] results in decreased expression of PLCXD2 mRNA (PMID 36331819)
- [perfluorooctane sulfonic acid co-treated with Cellulose] results in increased expression of PLD3 mRNA (PMID 36331819)
- [perfluorooctane sulfonic acid co-treated with Cellulose] results in increased expression of PLEK mRNA (PMID 36331819)
- [perfluorooctane sulfonic acid co-treated with Cellulose] results in decreased expression of PLEKHA6 mRNA (PMID 36331819)
- [perfluorooctane sulfonic acid co-treated with Inulin] results in decreased expression of PLEKHA6 mRNA (PMID 36331819)
- [perfluorooctane sulfonic acid co-treated with Cellulose] results in increased expression of PLEKHA7 mRNA (PMID 36331819)
- [perfluorooctane sulfonic acid co-treated with Cellulose] results in decreased expression of PLEKHF1 mRNA (PMID 36331819)
- [perfluorooctane sulfonic acid co-treated with Pectins] results in decreased expression of PLEKHG3 mRNA (PMID 36331819)
- [perfluorooctane sulfonic acid co-treated with Cellulose] results in increased expression of PLEKHG5 mRNA (PMID 36331819)
- [perfluorooctane sulfonic acid co-treated with Cellulose] results in increased expression of PLEKHG6 mRNA (PMID 36331819)
- [perfluorooctane sulfonic acid co-treated with Inulin] results in decreased expression of PLEKHH3 mRNA (PMID 36331819)
- [perfluorooctane sulfonic acid co-treated with Pectins] results in decreased expression of PLEKHH3 mRNA (PMID 36331819)
- [perfluorooctane sulfonic acid co-treated with Pectins] results in decreased expression of PLEKHM1 mRNA (PMID 36331819)
- [perfluorooctane sulfonic acid co-treated with Pectins] results in increased expression of PLEKHM3 mRNA (PMID 36331819)
- [perfluorooctane sulfonic acid co-treated with Cellulose] results in increased expression of PLEKHO2 mRNA (PMID 36331819)
- [perfluorooctane sulfonic acid co-treated with Cellulose] results in decreased expression of PLET1 mRNA (PMID 36331819)
